# NUP37
Organism: Homo sapiens
Identifier: Q8NFH4
Protein name: Nucleoporin Nup37

Regulation collected from pathway and interaction resources:
TGFBR1 (TGF-beta receptor type-1) acts on NUP37 [HPRD, PhosphoPoint; PMID 15761153]
E2F4 (Transcription factor E2F4) regulates transcription of NUP37 [HTRIdb; PMID 17531812]
STAT6 (Signal transducer and activator of transcription 6) regulates transcription of NUP37 [PAZAR; PMID 21828071]
Binding partners, no direction known: AHCTF1 [HINT, Lit-BM-17; PMID 24315095, 35679397]; SEC13 [HINT, IntAct, Lit-BM-17; PMID 27194810, 33961781, 35271311, 15146057, 26186194]

Intercellular roles and location: intracellular